Reactions with no subsystem in Nitrosomonas europaea (part 1 of 3)
Subsystem of Canto-Encalada2022-FBA of simultaneous degradation of ammonia and pollutants (BioModels BIOMD0000001061), a genome-scale metabolic model of Nitrosomonas europaea. It holds 352 reactions and 173 genes.

reaction | equation | compartment | EC | gene rule | PMID
3-oxoacyl-[acyl-carrier-protein] reductase (n-C4:0) | Acetoacetyl-ACP + H+ + NADPH <=> (3R)-3-Hydroxyacyl-[acyl-carrier protein] + NADP+ | cytosol | 1.1.1.100 | ALW85_RS08600 | -
3-hydroxyacyl-[acyl-carrier-protein] dehydratase (n-C4:0) | (3R)-3-Hydroxyacyl-[acyl-carrier protein] => But-2-enoyl-[acyl-carrier protein] + H2O | cytosol | 4.2.1.58 | ALW85_RS08890 | -
Enoyl-[acyl-carrier-protein] reductase (NADH) (n-C4:0) | But-2-enoyl-[acyl-carrier protein] + H+ + NADH => Butyryl-ACP (n-C4:0ACP) + NAD+ | cytosol | 2.3.1.- | ALW85_RS11515 | -
3-oxoacyl-[acyl-carrier-protein] synthase (n-C6:0) | Butyryl-ACP (n-C4:0ACP) + H+ + Malonyl-[acyl-carrier protein] => 3-Oxohexanoyl-[acyl-carrier protein] + Acyl carrier protein + CO2 | cytosol | 2.3.1.86 | ALW85_RS08610 | -
Acyl-[acyl-carrier-protein] synthetase (n-C14:0) | Acyl carrier protein + ATP + Tetradecanoate (n-C14:0) => AMP + Myristoyl-ACP (n-C14:0ACP) + Diphosphate | cytosol | 6.2.1.20 | ALW85_RS12630 | -
3-oxoacyl-[acyl-carrier-protein] synthase (n-C16:0) | H+ + Malonyl-[acyl-carrier protein] + Myristoyl-ACP (n-C14:0ACP) => 3-Oxohexadecanoyl-[acyl-carrier protein] + Acyl carrier protein + CO2 | cytosol | 2.3.1.86 | ALW85_RS08610 | -
Acyl-[acyl-carrier-protein] synthetase  (n-C14:1) | Acyl carrier protein + ATP + Tetradecenoate (n-C14:1) => AMP + Diphosphate + Cis-tetradec-7-enoyl-[acyl-carrier protein] (n-C14:1) | cytosol | 6.2.1.20 | ALW85_RS12630 | -
3-oxoacyl-[acyl-carrier-protein] synthase (n-C16:1) | H+ + Malonyl-[acyl-carrier protein] + Cis-tetradec-7-enoyl-[acyl-carrier protein] (n-C14:1) => 3-oxo-cis-palm-9-eoyl-[acyl-carrier protein] + Acyl carrier protein + CO2 | cytosol | 2.3.1.41 | ALW85_RS08610 | -
3-oxoacyl-[acyl-carrier-protein] reductase (n-C16:1) | 3-oxo-cis-palm-9-eoyl-[acyl-carrier protein] + H+ + NADPH => (R)-3-hydroxy-cis-palm-9-eoyl-[acyl-carrier protein] + NADP+ | cytosol | 1.1.1.100 | ALW85_RS08600 | -
3-hydroxyacyl-[acyl-carrier-protein] dehydratase (n-C16:1) | (R)-3-hydroxy-cis-palm-9-eoyl-[acyl-carrier protein] => H2O + Trans-3-cis-9-palmitoleoyl-[acyl-carrier protein] | cytosol | 4.2.1.61 | ALW85_RS08890 | -
Enoyl-[acyl-carrier-protein] reductase (NADH) (n-C16:1) | H+ + NADH + Trans-3-cis-9-palmitoleoyl-[acyl-carrier protein] => Cis-hexadec-9-enoyl-[acyl-carrier protein] (n-C16:1) + NAD+ | cytosol | 1.3.1.9 | ALW85_RS11515 | -
3-oxoacyl-[acyl-carrier-protein] synthase (n-C18:1) | H+ + Cis-hexadec-9-enoyl-[acyl-carrier protein] (n-C16:1) + Malonyl-[acyl-carrier protein] => 3-oxo-cis-vacc-11-enoyl-[acyl-carrier protein] + Acyl carrier protein + CO2 | cytosol | 2.3.1.179 | ALW85_RS08610 | -
3-oxoacyl-[acyl-carrier-protein] reductase (n-C18:1) | 3-oxo-cis-vacc-11-enoyl-[acyl-carrier protein] + H+ + NADPH => (R)-3-hydroxy-cis-vacc-11-enoyl-[acyl-carrier protein] + NADP+ | cytosol | 1.1.1.100 | ALW85_RS08600 | -
3-hydroxyacyl-[acyl-carrier-protein] dehydratase (n-C18:1) | (R)-3-hydroxy-cis-vacc-11-enoyl-[acyl-carrier protein] => H2O + Trans-3-cis-11-vacceoyl-[acyl-carrier protein] | cytosol | 4.2.1.61 | ALW85_RS08890 | -
Enoyl-[acyl-carrier-protein] reductase (NADH) (n-C18:1) | H+ + NADH + Trans-3-cis-11-vacceoyl-[acyl-carrier protein] => NAD+ + Cis-octadec-11-enoyl-[acyl-carrier protein] (n-C18:1) | cytosol | 1.3.1.9 | ALW85_RS11515 | -
1-octadec-7-enoyl-sn-glycerol 3-phosphate O-acyltransferase (n-C18:1) | 1-octadec-11-enoyl-sn-glycerol 3-phosphate + Cis-octadec-11-enoyl-[acyl-carrier protein] (n-C18:1) => Acyl carrier protein + 1,2-dioctadec-11-enoyl-sn-glycerol 3-phosphate | cytosol | 2.3.1.51 | ALW85_RS03215 or ALW85_RS06145 | -
Acyl-[acyl-carrier-protein] synthetase  (n-C16:0) | Acyl carrier protein + ATP + Hexadecanoate (n-C16:0) => AMP + Palmitoyl-ACP (n-C16:0ACP) + Diphosphate | cytosol | 6.2.1.20 | ALW85_RS12630 | -
3-oxoacyl-[acyl-carrier-protein] synthase (n-C18:0) | H+ + Malonyl-[acyl-carrier protein] + Palmitoyl-ACP (n-C16:0ACP) => 3-Oxooctadecanoyl-[acyl-carrier protein] + Acyl carrier protein + CO2 | cytosol | 2.3.1.41 | ALW85_RS08610 | -
3-oxoacyl-[acyl-carrier-protein] reductase (n-C18:0) | 3-Oxooctadecanoyl-[acyl-carrier protein] + H+ + NADPH <=> (R)-3-Hydroxyoctadecanoyl-[acyl-carrier protein] + NADP+ | cytosol | 1.1.1.100 | ALW85_RS08600 | -
Acyl-[acyl-carrier-protein] synthetase  (n-C16:1) | Acyl carrier protein + ATP + Hexadecenoate (n-C16:1) => AMP + Cis-hexadec-9-enoyl-[acyl-carrier protein] (n-C16:1) + Diphosphate | cytosol | - | ALW85_RS12630 | -
1-hexadec-7-enoyl-sn-glycerol 3-phosphate O-acyltransferase (n-C16:1) | 1-hexadec-9-enoyl-sn-glycerol 3-phosphate + Cis-hexadec-9-enoyl-[acyl-carrier protein] (n-C16:1) => Acyl carrier protein + 1,2-dihexadec-9-enoyl-sn-glycerol 3-phosphate | cytosol | 2.3.1.51 | ALW85_RS03215 or ALW85_RS06145 | -
Acyl-[acyl-carrier-protein] synthetase  (n-C18:1) | Acyl carrier protein + ATP + Octadecenoate (n-C18:1) => AMP + Cis-octadec-11-enoyl-[acyl-carrier protein] (n-C18:1) + Diphosphate | cytosol | - | ALW85_RS12630 | -
Glycerol-3-phosphate acyltransferase (C18:1) | Glycerol 3-phosphate + Cis-octadec-11-enoyl-[acyl-carrier protein] (n-C18:1) => 1-octadec-11-enoyl-sn-glycerol 3-phosphate + Acyl carrier protein | cytosol | 2.3.1.15 | ALW85_RS08585 | -
Acyl-[acyl-carrier-protein] synthetase  (n-C18:0) | Acyl carrier protein + ATP + Octadecanoate (n-C18:0) => AMP + Octadecanoyl-ACP (n-C18:0ACP) + Diphosphate | cytosol | 6.2.1.20 | ALW85_RS12630 | -
Glycerol-3-phosphate acyltransferase (C18:0) | Glycerol 3-phosphate + Octadecanoyl-ACP (n-C18:0ACP) => 1-octadecanoyl-sn-glycerol 3-phosphate + Acyl carrier protein | cytosol | 2.3.1.15 | ALW85_RS08585 | -
Acyl-[acyl-carrier-protein] synthetase  (n-C12:0) | Acyl carrier protein + ATP + Dodecanoate (n-C12:0) => AMP + Dodecanoyl-ACP (n-C12:0ACP) + Diphosphate | cytosol | 6.2.1. | ALW85_RS12630 | -
3-oxoacyl-[acyl-carrier-protein] synthase (n-C14:0) | Dodecanoyl-ACP (n-C12:0ACP) + H+ + Malonyl-[acyl-carrier protein] => 3-Oxotetradecanoyl-[acyl-carrier protein] + Acyl carrier protein + CO2 | cytosol | 2.3.1.86 | ALW85_RS08610 | -
Acyl-[acyl-carrier-protein] synthetase  (n-C10:0) | Acyl carrier protein + ATP + Decanoate (n-C10:0) => AMP + Decanoyl-ACP (n-C10:0ACP) + Diphosphate | cytosol | 6.2.1.20 | ALW85_RS12630 | -
3-oxoacyl-[acyl-carrier-protein] synthase (n-C12:0) | Decanoyl-ACP (n-C10:0ACP) + H+ + Malonyl-[acyl-carrier protein] => 3-Oxododecanoyl-[acyl-carrier protein] + Acyl carrier protein + CO2 | cytosol | 2.3.1.86 | ALW85_RS08610 | -
Acyl-[acyl-carrier-protein] synthetase  (n-C8:0) | Acyl carrier protein + ATP + Octanoate (n-C8:0) => AMP + Octanoyl-ACP (n-C8:0ACP) + Diphosphate | cytosol | 6.2.1. | ALW85_RS12630 | -
3-oxoacyl-[acyl-carrier-protein] synthase (n-C10:0) | H+ + Malonyl-[acyl-carrier protein] + Octanoyl-ACP (n-C8:0ACP) => 3-Oxodecanoyl-[acyl-carrier protein] + Acyl carrier protein + CO2 | cytosol | 2.3.1.86 | ALW85_RS08610 | -
Lipoyl(octanoyl) transferase | H+ + Octanoyl-ACP (n-C8:0ACP) => Acyl carrier protein + Octanoate (protein bound) | cytosol | - | ALW85_RS07780 | -
Lipoate synthase | 2 S-Adenosyl-L-methionine + H+ + NAD+ + [4Fe-4S] iron-sulfur cluster + Octanoate (protein bound) => 2 5'-Deoxyadenosine + 2 Fe2+ + 2 L-Methionine + NADH + [2Fe-2S] iron-sulfur cluster + Lipoate (protein bound) | cytosol | - | ALW85_RS07785 | -
Biotin synthase | S-Adenosyl-L-methionine + [2Fe-2S] iron-sulfur cluster + Dethiobiotin => Biotin + 5'-Deoxyadenosine + H+ + L-Methionine + [2Fe-1S] desulfurated iron-sulfur cluster | cytosol | - | ALW85_RS12000 | -
SUF [2Fe-2S] regeneration | ATP + H2O + [2Fe-1S] desulfurated iron-sulfur cluster + SufSE with bound sulfur + SufBCD scaffold complex => ADP + 5 H+ + Phosphate + SufBCD with bound [2Fe-2S] cluster + SufSE sulfur acceptor complex | cytosol | - | ALW85_RS07585 and ALW85_RS07580 and ALW85_RS07575 and ALW85_RS03020 | -
SUF [2Fe-2S] Synthesis II | ATP + 2 Fe2+ + H2O + FADH2 + SufBCD with bound [2Fe-2S] cluster + 2 SufSE with bound sulfur => ADP + FAD + 7 H+ + Phosphate + 2 SufSE sulfur acceptor complex + SufBCD with two bound [2Fe-2S] clusters | cytosol | - | ALW85_RS03020 and ALW85_RS07585 and ALW85_RS07575 and ALW85_RS07580 | -
SUF [4Fe-4S] Reduction | 2 H+ + FADH2 + SufBCD with two bound [2Fe-2S] clusters => FAD + SufBCD with bound [4Fe-4S] cluster | cytosol | - | ALW85_RS07585 and ALW85_RS07580 and ALW85_RS07575 | -
SUF [4Fe-4S] Transfer | 4 H+ + SufBCD with bound [4Fe-4S] cluster => [4Fe-4S] iron-sulfur cluster + SufBCD scaffold complex | cytosol | - | ALW85_RS07590 and ALW85_RS07585 and ALW85_RS07580 and ALW85_RS07575 | -
SUF [2Fe-2S] Synthesis | ATP + 2 Fe2+ + H2O + FADH2 + 2 SufSE with bound sulfur + SufBCD scaffold complex => ADP + FAD + 7 H+ + Phosphate + SufBCD with bound [2Fe-2S] cluster + 2 SufSE sulfur acceptor complex | cytosol | - | ALW85_RS03020 and ALW85_RS07585 and ALW85_RS07575 and ALW85_RS07580 | -
SUF [2Fe-2S] Transfer | 4 H+ + SufBCD with bound [2Fe-2S] cluster => [2Fe-2S] iron-sulfur cluster + SufBCD scaffold complex | cytosol | - | ALW85_RS07590 and ALW85_RS07585 and ALW85_RS07580 and ALW85_RS07575 | -
SUF Cysteine desulfuration | L-Cysteine + SufSE sulfur acceptor complex => L-Alanine + SufSE with bound sulfur | cytosol | - | ALW85_RS07570 and ALW85_RS07565 | -
Alanine transaminase | L-Alanine + Pyridoxal 5'-phosphate => Pyruvate + Pyridoxamine 5'-phosphate | cytosol | - | ALW85_RS07500 | -
Dihydrodipicolinate synthase | L-Aspartate 4-semialdehyde + Pyruvate => 2,3-Dihydrodipicolinate + H+ + 2 H2O | cytosol | - | ALW85_RS12520 | -
Dihydrodipicolinate reductase (NADPH) | 2,3-Dihydrodipicolinate + H+ + NADPH => NADP+ + 2,3,4,5-Tetrahydrodipicolinate | cytosol | 1.3.1.26 | ALW85_RS03225 | -
Pyruvate dehydrogenase | CoA + NAD+ + Pyruvate => Acetyl-CoA + CO2 + NADH | cytosol | 1.2.1.51, 1.2.4.1, 1.8.1.4, 2.3.1.12 | ALW85_RS01900 or (ALW85_RS04040 and ALW85_RS11260 and ALW85_RS12095) or ALW85_RS01905 | -
Glucosamine-1-phosphate N-acetyltransferase | Acetyl-CoA + D-Glucosamine 1-phosphate => N-Acetyl-D-glucosamine 1-phosphate + CoA + H+ | cytosol | 2.3.1.157, 2.3.1.4 | ALW85_RS01080 | -
UDP-N-acetylglucosamine diphosphorylase | N-Acetyl-D-glucosamine 1-phosphate + H+ + UTP => Diphosphate + UDP-N-acetyl-D-glucosamine | cytosol | 2.7.7.23 | ALW85_RS01080 | -
Homocitrate synthase | Acetyl-CoA + 2-Oxoglutarate + H2O => CoA + H+ + 2 Hydroxybutane 1 2 4 tricarboxylate | cytosol | - | ALW85_RS06875 | -
Acetyl-CoA C-acyltransferase (hexanoyl-CoA) (r) | Acetyl-CoA + Hexanoyl-CoA (n-C6:0CoA) <=> CoA + 3-Oxooctanoyl-CoA | cytosol | 2.3.1.9 | ALW85_RS11820 or ALW85_RS07980 | -
Acetyl-CoA C-acyltransferase (decanoyl-CoA) (r) | Acetyl-CoA + Decanoyl-CoA (n-C10:0CoA) <=> CoA + 3-Oxododecanoyl-CoA | cytosol | 2.3.1.9 | ALW85_RS11820 or ALW85_RS07980 | -
Acetyl-CoA acyltransferase (hexadecanoyl-CoA), (r) | CoA + 3-Oxooctadecanoyl-CoA <=> Acetyl-CoA + Palmitoyl-CoA (n-C16:0CoA) | cytosol | - | ALW85_RS11820 or ALW85_RS07980 | -
Alanyl-tRNA synthetase | L-Alanine + ATP + TRNA(Ala) => AMP + Diphosphate + L-Alanyl-tRNA(Ala) | cytosol | 6.1.1.7 | ALW85_RS10045 | -
Glycerol-3-phosphate acyltransferase (C12:0) | Dodecanoyl-ACP (n-C12:0ACP) + Glycerol 3-phosphate => 1-dodecanoyl-sn-glycerol 3-phosphate + Acyl carrier protein | cytosol | 2.3.1.15 | ALW85_RS08585 | -
Acyl-(acyl carrier protein):phosphate acyltransferase (C12:0) | Dodecanoyl-ACP (n-C12:0ACP) + H+ + Phosphate => Acyl carrier protein + Dodecanoly-phosphate (n-C12:0) | cytosol | - | ALW85_RS08585 | -
Acyl-(acyl carrier protein):phosphate acyltransferase (C18:0) | H+ + Octadecanoyl-ACP (n-C18:0ACP) + Phosphate => Acyl carrier protein + Octadecanoyl-phosphate (n-C18:0) | cytosol | - | ALW85_RS08585 | -
Acyl-(acyl carrier protein):phosphate acyltransferase (C18:1) | H+ + Cis-octadec-11-enoyl-[acyl-carrier protein] (n-C18:1) + Phosphate => Acyl carrier protein + Octadecanoyl-phosphate (n-C18:1) | cytosol | - | ALW85_RS08585 | -
CDP-diacylglycerol synthetase (n-C16:1) | CTP + H+ + 1,2-dihexadec-9-enoyl-sn-glycerol 3-phosphate => CDP-1,2-dihexadec-9-enoylglycerol + Diphosphate | cytosol | 2.7.7.41 | ALW85_RS08915 | -
Phosphatidylglycerol synthase (n-C16:1) | CDP-1,2-dihexadec-9-enoylglycerol + Glycerol 3-phosphate => CMP + H+ + Phosphatidylglycerophosphate (dihexadec-9-enoyl, n-C16:1) | cytosol | 2.7.8.5 | ALW85_RS11100 | -
Phosphatidylglycerol phosphate phosphatase (n-C16:1) | H2O + Phosphatidylglycerophosphate (dihexadec-9-enoyl, n-C16:1) => Phosphatidylglycerol (dihexadec-9-enoyl, n-C16:1) + Phosphate | cytosol | 3.1.3.27 | ALW85_RS13350 | -
Cardiolipin synthase (n-C16:1) | 2 Phosphatidylglycerol (dihexadec-9-enoyl, n-C16:1) <=> Cardiolipin (tetrahexadec-9-enoyl, n-C16:1) + Glycerol | cytosol | - | ALW85_RS00390 | -
Cardiolipin synthase (n-C12:0) | 2 Phosphatidylglycerol (didodecanoyl, n-C12:0) <=> Cardiolipin (tetradodecanoyl, n-C12:0) + Glycerol | cytosol | - | ALW85_RS00390 | -
Cardiolipin synthase (n-C14:0) | 2 Phosphatidylglycerol (ditetradecanoyl, n-C14:0) <=> Cardiolipin (tetratetradecanoyl, n-C14:0) + Glycerol | cytosol | - | ALW85_RS00390 | -
Cardiolipin synthase (n-C16:0) | 2 Phosphatidylglycerol (dihexadecanoyl, n-C16:0) <=> Cardiolipin (tetrahexadecanoyl, n-C16:0) + Glycerol | cytosol | - | ALW85_RS00390 | -
Cardiolipin synthase (n-C18:0) | 2 Phosphatidylglycerol (dioctadecanoyl, n-C18:0) <=> Cardiolipin (tetraoctadecanoyl, n-C18:0) + Glycerol | cytosol | - | ALW85_RS00390 | -
Cardiolipin synthase (n-C18:1) | 2 Phosphatidylglycerol (dioctadec-11-enoyl, n-C18:1) <=> Cardiolipin (tetraoctadec-11-enoyl, n-C18:1) + Glycerol | cytosol | - | ALW85_RS00390 | -
Phosphatidylserine syntase (n-C16:1) | CDP-1,2-dihexadec-9-enoylglycerol + L-Serine => CMP + H+ + Phosphatidylserine (dihexadec-9-enoyl, n-C16:1) | cytosol | 2.7.8.8 | ALW85_RS06880 | -
Phosphatidylserine decarboxylase (n-C16:1) | H+ + Phosphatidylserine (dihexadec-9-enoyl, n-C16:1) => CO2 + Phosphatidylethanolamine (dihexadec-9enoyl, n-C16:1) | cytosol | 4.1.1.65 | ALW85_RS06885 | -
Glycerol-3-phosphate acyltransferase (C16:1) | Glycerol 3-phosphate + Cis-hexadec-9-enoyl-[acyl-carrier protein] (n-C16:1) => 1-hexadec-9-enoyl-sn-glycerol 3-phosphate + Acyl carrier protein | cytosol | 2.3.1.15 | ALW85_RS08585 | -
Acyl-(acyl carrier protein):phosphate acyltransferase (C16:1) | H+ + Cis-hexadec-9-enoyl-[acyl-carrier protein] (n-C16:1) + Phosphate => Acyl carrier protein + Hexadecanoyl-phosphate (n-C16:1) | cytosol | - | ALW85_RS08585 | -
1-hexadecanoyl-sn-glycerol 3-phosphate O-acyltransferase (n-C16:0) | 1-hexadecanoyl-sn-glycerol 3-phosphate + Palmitoyl-ACP (n-C16:0ACP) => Acyl carrier protein + 1,2-dihexadecanoyl-sn-glycerol 3-phosphate | cytosol | 2.3.1.51 | ALW85_RS03215 or ALW85_RS06145 | -
CDP-diacylglycerol synthetase (n-C16:0) | CTP + H+ + 1,2-dihexadecanoyl-sn-glycerol 3-phosphate => CDP-1,2-dihexadecanoylglycerol + Diphosphate | cytosol | 2.7.7.41 | ALW85_RS08915 | -
Phosphatidylglycerol synthase (n-C16:0) | CDP-1,2-dihexadecanoylglycerol + Glycerol 3-phosphate => CMP + H+ + Phosphatidylglycerophosphate (dihexadecanoyl, n-C16:0) | cytosol | 2.7.8.5 | ALW85_RS11100 | -
Phosphatidylglycerol phosphate phosphatase (n-C16:0) | H2O + Phosphatidylglycerophosphate (dihexadecanoyl, n-C16:0) => Phosphatidylglycerol (dihexadecanoyl, n-C16:0) + Phosphate | cytosol | 3.1.3.27 | ALW85_RS13350 | -
Phosphatidylserine syntase (n-C16:0) | CDP-1,2-dihexadecanoylglycerol + L-Serine => CMP + H+ + Phosphatidylserine (dihexadecanoyl, n-C16:0) | cytosol | 2.7.8.8 | ALW85_RS06880 | -
Phosphatidylserine decarboxylase (n-C16:0) | H+ + Phosphatidylserine (dihexadecanoyl, n-C16:0) => CO2 + Phosphatidylethanolamine (dihexadecanoyl, n-C16:0) | cytosol | 4.1.1.65 | ALW85_RS06885 | -
Glycerol-3-phosphate acyltransferase (C16:0) | Glycerol 3-phosphate + Palmitoyl-ACP (n-C16:0ACP) => 1-hexadecanoyl-sn-glycerol 3-phosphate + Acyl carrier protein | cytosol | 2.3.1.15 | ALW85_RS08585 | -
Acyl-(acyl carrier protein):phosphate acyltransferase (C16:0) | H+ + Palmitoyl-ACP (n-C16:0ACP) + Phosphate => Acyl carrier protein + Hexadecanoyl-phosphate (n-C16:0) | cytosol | - | ALW85_RS08585 | -
CDP-diacylglycerol synthetase (n-C18:1) | CTP + H+ + 1,2-dioctadec-11-enoyl-sn-glycerol 3-phosphate => CDP-1,2-dioctadec-11-enoylglycerol + Diphosphate | cytosol | 2.7.7.41 | ALW85_RS08915 | -
Phosphatidylglycerol synthase (n-C18:1) | CDP-1,2-dioctadec-11-enoylglycerol + Glycerol 3-phosphate => CMP + H+ + Phosphatidylglycerophosphate (dioctadec-11-enoyl, n-C18:1) | cytosol | 2.7.8.5 | ALW85_RS11100 | -
Phosphatidylglycerol phosphate phosphatase (n-C18:1) | H2O + Phosphatidylglycerophosphate (dioctadec-11-enoyl, n-C18:1) => Phosphatidylglycerol (dioctadec-11-enoyl, n-C18:1) + Phosphate | cytosol | 3.1.3.27 | ALW85_RS13350 | -
Phosphatidylserine syntase (n-C18:1) | CDP-1,2-dioctadec-11-enoylglycerol + L-Serine => CMP + H+ + Phosphatidylserine (dioctadec-11-enoyl, n-C18:1) | cytosol | 2.7.8.8 | ALW85_RS06880 | -
Phosphatidylserine decarboxylase (n-C18:1) | H+ + Phosphatidylserine (dioctadec-11-enoyl, n-C18:1) => CO2 + Phosphatidylethanolamine (dioctadec-11-enoyl, n-C18:1) | cytosol | 4.1.1.65 | ALW85_RS06885 | -
Enoyl-[acyl-carrier-protein] reductase (NADPH) (n-C18:1) | H+ + NADPH + Trans-3-cis-11-vacceoyl-[acyl-carrier protein] => NADP+ + Cis-octadec-11-enoyl-[acyl-carrier protein] (n-C18:1) | cytosol | 1.3.1.10 | ALW85_RS11515 | -
Enoyl-[acyl-carrier-protein] reductase (NADPH) (n-C16:1) | H+ + NADPH + Trans-3-cis-9-palmitoleoyl-[acyl-carrier protein] => Cis-hexadec-9-enoyl-[acyl-carrier protein] (n-C16:1) + NADP+ | cytosol | 1.3.1.10 | ALW85_RS11515 | -
Acyl-(acyl carrier protein):phosphate acyltransferase (C14:1) | H+ + Phosphate + Cis-tetradec-7-enoyl-[acyl-carrier protein] (n-C14:1) => Acyl carrier protein + Tetradecanoyl-phosphate (n-C14:1) | cytosol | - | ALW85_RS08585 | -
1-tetradecanoyl-sn-glycerol 3-phosphate O-acyltransferase (n-C14:0) | 1-tetradecanoyl-sn-glycerol 3-phosphate + Myristoyl-ACP (n-C14:0ACP) => Acyl carrier protein + 1,2-ditetradecanoyl-sn-glycerol 3-phosphate | cytosol | 2.3.1.51 | ALW85_RS03215 or ALW85_RS06145 | -
CDP-diacylglycerol synthetase (n-C14:0) | CTP + H+ + 1,2-ditetradecanoyl-sn-glycerol 3-phosphate => CDP-1,2-ditetradecanoylglycerol + Diphosphate | cytosol | 2.7.7.41 | ALW85_RS08915 | -
Phosphatidylglycerol synthase (n-C14:0) | CDP-1,2-ditetradecanoylglycerol + Glycerol 3-phosphate => CMP + H+ + Phosphatidylglycerophosphate (ditetradecanoyl, n-C14:0) | cytosol | - | ALW85_RS11100 | -
Phosphatidylglycerol phosphate phosphatase (n-C14:0) | H2O + Phosphatidylglycerophosphate (ditetradecanoyl, n-C14:0) => Phosphatidylglycerol (ditetradecanoyl, n-C14:0) + Phosphate | cytosol | - | ALW85_RS13350 | -
Phosphatidylserine syntase (n-C14:0) | CDP-1,2-ditetradecanoylglycerol + L-Serine => CMP + H+ + Phosphatidylserine (ditetradecanoyl, n-C14:0) | cytosol | - | ALW85_RS06880 | -
Phosphatidylserine decarboxylase (n-C14:0) | H+ + Phosphatidylserine (ditetradecanoyl, n-C14:0) => CO2 + Phosphatidylethanolamine (ditetradecanoyl, n-C14:0) | cytosol | - | ALW85_RS06885 | -
Glycerol-3-phosphate acyltransferase (C14:0) | Glycerol 3-phosphate + Myristoyl-ACP (n-C14:0ACP) => 1-tetradecanoyl-sn-glycerol 3-phosphate + Acyl carrier protein | cytosol | 2.3.1.15 | ALW85_RS08585 | -
Acyl-(acyl carrier protein):phosphate acyltransferase (C14:0) | H+ + Myristoyl-ACP (n-C14:0ACP) + Phosphate => Acyl carrier protein + Tetradecanoyl-phosphate (n-C14:0) | cytosol | - | ALW85_RS08585 | -
Enoyl-[acyl-carrier-protein] reductase (NADPH) (n-C4:0) | But-2-enoyl-[acyl-carrier protein] + H+ + NADPH => Butyryl-ACP (n-C4:0ACP) + NADP+ | cytosol | 2.3.1.86 | ALW85_RS11515 | -
Aconitate hydratase | Citrate <=> Isocitrate | cytosol | 4.2.1.3 | ALW85_RS05225 | -
Allantoinase | Allantoin + H2O => Allantoate + H+ | cytosol | 3.5.2.5 | ALW85_RS08680 | -
R R  butanediol dehydrogenase | R R 2 3 Butanediol + NAD+ <=> R Acetoin + H+ + NADH | cytosol | 1.1.1.4 | ALW85_RS08600 | -
Citrate lyase | Citrate => Acetate + Oxaloacetate | cytosol | 4.1.3.6 | ALW85_RS09430 | -
Precorrin-4 C11-methyltransferase | S-Adenosyl-L-methionine + Cobalt-precorrin 4 => S-Adenosyl-L-homocysteine + Cobalt-precorrin 5 + H+ | cytosol | 2.1.1.133 | ALW85_RS02810 | -
ADENOSYL HOMOCYSTEINASE | S-Adenosyl-L-homocysteine + H2O => L-Homocysteine + Adenosine | cytosol | - | ALW85_RS03455 | -
Precorrin-5 C1-methyltransferase | S-Adenosyl-L-methionine + Cobalt-precorrin 5 + H2O => Acetaldehyde + S-Adenosyl-L-homocysteine + Cobalt-precorrin 6 + H+ | cytosol | 2.1.1.- | - | -
Precorrin-6A reductase | Cobalt-precorrin 6 + H+ + NADPH => Cobalt-dihydro-precorrin 6 + NADP+ | cytosol | 1.3.1.54 | - | -
Precorrin-6Y C5,15-methyltransferase (decarboxylating) | 2 S-Adenosyl-L-methionine + Cobalt-dihydro-precorrin 6 => 2 S-Adenosyl-L-homocysteine + CO2 + Cobalt-precorrin 8 + H+ | cytosol | 2.1.1.132 | - | -
Cob(II)yrinate a,c-diamide synthase (glutamine-hydrolysing) | 2 ATP + Cobyrinate + 2 L-Glutamine + H2O => 2 ADP + Cob(II)yrinate a,c diamide + 2 L-Glutamate + H+ + Diphosphate | cytosol | - | - | -
Cob(II)yrinic acid a,c-diamide reductase | 2 Cob(II)yrinate a,c diamide + NADH => 2 Cob(I)yrinate a,c diamide + H+ + NAD+ | cytosol | - | ALW85_RS03325 | -
Cob(I)yrinic acid a,c-diamide adenosyltransferase | ATP + Cob(I)yrinate a,c diamide + H+ => Adenosyl cobyrinate diamide + Inorganic triphosphate | cytosol | 2.5.1.17 | ALW85_RS03325 | -
Adenosylcobyric acid synthase (glutamine-hydrolysing) | Adenosyl cobyrinate diamide + 4 ATP + 4 L-Glutamine + 4 H2O => Adenosyl-cobyric acid + 4 ADP + 4 L-Glutamate + 4 H+ + 4 Phosphate | cytosol | 6.3.5.10 | - | -
DTDP-4-amino-4,6-dideoxy-D-glucose transaminase | DTDP-4-dehydro-6-deoxy-D-glucose + L-Glutamate => 2-Oxoglutarate + DTDP-4-amino-4,6-dideoxy-D-galactose | cytosol | 2.6.1.59 | ALW85_RS11310 | -
2-Oxogluterate dehydrogenase | 2-Oxoglutarate + CoA + NAD+ => CO2 + NADH + Succinyl-CoA | cytosol | 1.2.1.52, 1.2.4.2, 1.8.1.4, 2.3.1.61 | ALW85_RS12380 or ALW85_RS04040 or ALW85_RS11260 or ALW85_RS12095 or (ALW85_RS12375 and ALW85_RS12380) | -
Adenylate kinase (Inorganic triphosphate) | AMP + Inorganic triphosphate <=> ADP + Diphosphate | cytosol | 2.7.4.3 | ALW85_RS10065 | -
Cobinamide adenyltransferase | ATP + H+ + Cobinamide <=> Inorganic triphosphate + Adenosyl cobinamide | cytosol | 2.5.1.17 | ALW85_RS03325 | -
Inorganic triphosphatase | H2O + Inorganic triphosphate => H+ + Phosphate + Diphosphate | cytosol | 3.6.1.25 | ALW85_RS09080 or ALW85_RS04970 | -
Dihydroneopterin aldolase | Dihydroneopterin => 2 Amino 4 hydroxy 6 hydroxymethyl 7 8 dihydropteridine + Glycolaldehyde | cytosol | - | ALW85_RS01155 | -
Dihydropteroate synthase | 2 Amino 4 hydroxy 6 hydroxymethyl 7 8 dihydropteridine + 4-Aminobenzoate => Dihydropteroate + H2O | cytosol | - | ALW85_RS02795 | -
2-amino-4-hydroxy-6-hydroxymethyldihydropteridine diphosphokinase | 2 Amino 4 hydroxy 6 hydroxymethyl 7 8 dihydropteridine + ATP => 2 Amino 4 hydroxy 6 hydroxymethyl 7 8 dihydropteridine diphosphate + AMP + H+ | cytosol | - | ALW85_RS00400 | -
Enoyl-[acyl-carrier-protein] reductase (NADH) (n-C10:0) | H+ + NADH + Trans-Dec-2-enoyl-[acyl-carrier protein] => Decanoyl-ACP (n-C10:0ACP) + NAD+ | cytosol | 2.3.1.- | ALW85_RS11515 | -
Enoyl-[acyl-carrier-protein] reductase (NADH) (n-C12:0) | H+ + NADH + Trans-Dodec-2-enoyl-[acyl-carrier protein] => Dodecanoyl-ACP (n-C12:0ACP) + NAD+ | cytosol | 2.3.1.- | ALW85_RS11515 | -
Enoyl-[acyl-carrier-protein] reductase (NADH) (n-C14:0) | H+ + NADH + Trans-Tetradec-2-enoyl-[acyl-carrier protein] => Myristoyl-ACP (n-C14:0ACP) + NAD+ | cytosol | 2.3.1.- | ALW85_RS11515 | -
Enoyl-[acyl-carrier-protein] reductase (NADH) (n-C16:0) | H+ + NADH + Trans-Hexadec-2-enoyl-[acyl-carrier protein] => NAD+ + Palmitoyl-ACP (n-C16:0ACP) | cytosol | 1.3.1.9 | ALW85_RS11515 | -
Enoyl-[acyl-carrier-protein] reductase (NADH) (n-C6:0) | H+ + NADH + Trans-Hex-2-enoyl-[acyl-carrier protein] => Hexanoyl-ACP (n-C6:0ACP) + NAD+ | cytosol | 2.3.1.- | ALW85_RS11515 | -
3-oxoacyl-[acyl-carrier-protein] synthase (n-C8:0) | H+ + Hexanoyl-ACP (n-C6:0ACP) + Malonyl-[acyl-carrier protein] => 3-Oxooctanoyl-[acyl-carrier protein] + Acyl carrier protein + CO2 | cytosol | 2.3.1.86 | ALW85_RS08610 | -